Text mining of the figure suggests these Homo sapiens genes: KRAS, SLC1A5, SLC38A1, ARG1, ARG2, OAT, SLC3A2, MYC, PAOX, SRM, MAT2A, MTAP, TGFB1, TDG, SMS, ATP13A2, ATP13A3, CD80, CD83, CD86, PRMT5

Caption: Changes in polyamine metabolism and related signaling pathways in cancer. The accumulation of polyamines is involved in the proliferation, invasion and metastasis of cancer. Exogenous glutamine and spermidine are taken up by cancer cells and progressively generate putrescine, spermidine and spermine, which are driven by oncogenes such as Myc and Kras. In this process, a large amount of ROS will be produced, leading to oxidative stress. Additionally, cancer cells can induce macrophages to polarize towards the M2 phenotype and inhibit the proliferation and activation of CD8 + T cells by delivering polyamines into the TME. OAT, ornithine aminotransferase; ARG1/2, arginase 1/2; ODC, ornithine decarboxylase 1; PAOX, polyamine oxidase; SPDS, spermidine synthase; SRM, spermidine synthase; SSAT, spermidine/spermine N1-acetyltransferase; SMS, spermine synthase; MTAP, methylthioadenosine phosphorylase; MAT1/2A, methionine adenosyltransferase 1/2A; ROS, reactive oxygen species; PTS, polyamine transport system
Paper: Metabolic reprogramming in cancer: signaling pathways and therapeutic targets. Shi Dong, et al. Mol Cancer. 2026;25(NA). PMC12967016, F4
Pathway figure: Changes in polyamine metabolism and related signaling pathways in cancer
